DPY30: pathway-derived functional interactions
Reactome functional interaction network. Organism: Homo sapiens.

DPY30 acts on [catalysis, same complex, same reaction, shared input] POLR2A, POLR2B, POLR2C, POLR2D, POLR2E, POLR2F, POLR2G, POLR2H, POLR2I, POLR2J, POLR2K, POLR2L.
DPY30 acts on [catalysis, same complex, shared input] EP300, NCOA3, RARA, RARG, RXRA.
DPY30 acts on [catalysis, shared input] AJUBA, EED, EZH2, HDAC3, NCOR1, RBBP4, RBBP7, SUZ12.
DPY30 acts on and is inhibited (-) by [activation, inhibition, same complex, same reaction, shared input] EGR2.
DPY30 acts on and is inhibited (-) by [activation, inhibition] HDAC1, HOXB3, PRMT6, SIN3A.
DPY30 acts on and is inhibited (-) by [catalysis, inhibition, same complex, same reaction, shared input] H3-3A, H3C1, H3C15, H4C1.
DPY30 is acted on by [activation] HOXA1.
DPY30 is functionally linked, without direction, to [same complex, same reaction, shared input] ASH2L, HOXB1, KDM6A, KMT2C, KMT2D, MEIS1, NCOA6, PAGR1, PAXIP1, PBX1, PKNOX1, RBBP5, WDR5.
DPY30 is functionally linked, without direction, to [same complex, shared input] AKAP8L, BOD1, BOD1L1, CCNC, CDK8, CREBBP, CTCF, CXXC1, GATA1, HCFC1, HCFC2, JUN, KAT2B, KMT2A, KMT2B, MAFB, MED1, MED10, MED12, MED13, MED14, MED16, MED17, MED20, MED23, MED24, MED27, MED30, MED31, MED4, MED6, MED7, MEN1, NCOA1, NCOA2, NCOA4, PAX6, PPARG, PPARGC1A, PPARGC1B, PRMT1, PSIP1, RARB, SETD1A, SETD1B, WDR82, YY1, ZFPM1.
DPY30 is functionally linked, without direction, to [same reaction] CNOT6, CNOT9, PIAS2, ZNF335.
DPY30 is functionally linked, without direction, to [shared input] PCGF2.
DPY30 is inhibited by (-) [inhibition, same complex, shared input] CBFB, RUNX1.